Reaction: 3,5,7,9,11,13,15,17,19-Nonaoxo-eicosanoyl-[acp] <=> 9,14-Decaketide intermediate 1 + 2 H2O
KEGG reaction R09269

Equation:
3,5,7,9,11,13,15,17,19-Nonaoxo-eicosanoyl-[acp] <=> 9,14-Decaketide intermediate 1 + 2 H2O

Compounds:
* H2O (C00001, H2O)
* 3,5,7,9,11,13,15,17,19-Nonaoxo-eicosanoyl-[acp] (C12354, C20H21O10SR)
* 9,14-Decaketide intermediate 1 (C18337, C20H17O8SR)

Substrate-product pairs:
* 3,5,7,9,11,13,15,17,19-Nonaoxo-eicosanoyl-[acp] / 9,14-Decaketide intermediate 1 (RC02496)

Pathways:
* Biosynthesis of type II polyketide backbone (map01056)
* Metabolic pathways (map01100)
* Biosynthesis of secondary metabolites (map01110)

Modules:
* Type II polyketide backbone biosynthesis, acyl-CoA + malonyl-CoA => polyketide (M00778)

Enzymes:
* tetracenomycin F2 synthase (EC 2.3.1.235)
* (EC 4.2.1.-)

Orthologs:
* multifunctional cyclase / dehydratase / O-methyltransferase (tcmN, K15886)
